L-erythro-3-Methylmalyl-CoA (cpd03588) in ModelSEED biochemistry

formula C26H37N7O20P3S, charge -5, mass 893.0; SMILES C[C@@H](C(=O)SCCNC(=O)CCNC(=O)[C@H](O)C(C)(C)COP(=O)([O-])OP(=O)([O-])OC[C@H]1O[C@@H](n2cnc3c(N)ncnc32)[C@H](O)[C@@H]1OP(=O)([O-])[O-])[C@H](O)C(=O)[O-]; InChIKey OTENCPQKSBPYCM-GQCNFOOOSA-I

Synonyms: (2R,3S)-2-Methyl-3-carboxy-3-hydroxypropanoyl-CoA; (2R,3S)-2-Methylmalyl-CoA; L-erythro-beta-Methylmalyl-CoA; beta-Methylmalyl-CoA

KEGG C06027

Formed in:
- Glyoxalate + Propionyl-CoA <=> L-erythro-3-Methylmalyl-CoA (rxn00682, EC 4.1.3.24)
Consumed in:
- L-erythro-3-Methylmalyl-CoA <=> H2O + Mesaconyl-CoA (rxn03440, EC 4.2.1.148)